bisphenol A
Gerbillinae, Comparative Toxicogenomics Database, MeSH C006780

Bisphenol A results in increased expression of:
- AR (PMID 29148069)

Bisphenol A results in increased expression of protein:
- PCNA (PMID 29148069)
